Identification and Phylogenetic Analysis of Heme Synthesis Genes in Trypanosomatids and Their Bacterial Endosymbionts
Identification and Phylogenetic Analysis of Heme Synthesis Genes in Trypanosomatids and Their Bacterial Endosymbionts. João M. P. Alves, et al. PLoS One. 2011;6(8):e23518. PMC3154472, F1

Enzymes: gltX, glutamyl-tRNA synthetase (EC:6.1.1.17); hemA, glutamyl-tRNA reductase (EC:1.2.1.70); GSA, glutamate-1-semialdehyde 2,1-aminomutase (EC:5.4.3.8); ALAD, aminolevulinic acid dehydratase (EC:4.2.1.24); PBGD, porphobilinogen deaminase (EC:2.5.1.61); UROS, uroporphyrinogen III synthase (EC:4.2.1.75); UROD, uroporphyrinogen III decarboxilase (EC:4.1.1.37); CPOX, coproporphyrinogen III oxidase (EC:1.3.3.3); hemN, oxygen-independent coproporphyrinogen III oxidase (EC:1.3.99.22); PPOX, protoporphyrinogen oxidase (EC:1.3.3.4); FeCH, ferrochelatase (EC:4.99.1.1). Compounds: 1, L-glutamate; 2, L-glutamyl-tRNA; 3, glutamate-1-semialdehyde; 4, aminolevulinic acid; 5, porphobilinogen; 6, hydroxymethylbilane; 7, uroporphyrinogen III; 8, coproporphyrinogen III; 9, protoporphyrinogen IX; 10, protoporphyrin IX; H, heme.

Candidate Homo sapiens genes, from OCR of the figure and alias matching: CPOX, ALAD, PPOX, UROS, FECH, UROD
